References for The Proposed Flagellar Biosynthesis Na+ Channel, FlhA (FlhA) Family (TC 1.A.104)
============================================================

Minamino, T., M. Kinoshita, Y. Inoue, A. Kitao, and K. Namba. (2022). Conserved GYXLI Motif of FlhA Is Involved in Dynamic Domain Motions of FlhA Required for Flagellar Protein Export. Microbiol Spectr 10: e0111022.
Minamino, T., Y. Inoue, M. Kinoshita, and K. Namba. (2020). FliK-Driven Conformational Rearrangements of FlhA and FlhB Are Required for Export Switching of the Flagellar Protein Export Apparatus. J. Bacteriol. 202:.
Minamino, T., Y.V. Morimoto, M. Kinoshita, and K. Namba. (2021). Membrane voltage-dependent activation mechanism of the bacterial flagellar protein export apparatus. Proc. Natl. Acad. Sci. USA 118:.
Minamino, T., Y.V. Morimoto, N. Hara, P.D. Aldridge, and K. Namba. (2016). The Bacterial Flagellar Type III Export Gate Complex Is a Dual Fuel Engine That Can Use Both H+ and Na+ for Flagellar Protein Export. PLoS Pathog 12: e1005495.